Zeb2: innate immunity interactions
Curated in InnateDB. Organism: Mus musculus.

- CDH1 interacts with Zeb2 (transcriptional regulation; CDH1 dna). chromatin immunoprecipitation assays, epithelial cell, colorectal adenocarcinoma cell line, PMID 16314317
- GJB2 interacts with Zeb2 (transcriptional regulation; GJB2 dna). chromatin immunoprecipitation assays, epithelial cell, colorectal adenocarcinoma cell line, PMID 16314317
- PKP2 physically interacts with Zeb2 (physical interaction; PKP2 dna). chromatin immunoprecipitation assays, epithelial cell, colorectal adenocarcinoma cell line, PMID 16314317
- TJP3 physically interacts with Zeb2 (physical interaction; TJP3 dna). chromatin immunoprecipitation assays, epithelial cell, colorectal adenocarcinoma cell line, PMID 16314317
- Zeb2 interacts with Irf8 (physical association; Zeb2 dna). chromatin immunoprecipitation array, macrophage, ascites, PMID 21731497
- Zeb2 interacts with Tal1 (physical association; Zeb2 dna). chromatin immunoprecipitation assay, hematopoietic progenitor cell, hematopoietic cell line, PMID 19346495